Organism: Bacillus anthracis (strain A0248)

Member: Elongation factor P, gene efp (BAA_4437), UniProt C3P7X5
  Location: Cytoplasm
  Function: Involved in peptide bond synthesis. Stimulates efficient translation and peptide-bond synthesis on native or reconstituted 70S ribosomes in vitro. Probably functions indirectly by altering the affinity of the ribosome for aminoacyl-tRNA, thus increasing their reactivity as acceptors for peptidyl transferase.
  Evidence for the pathway: by sequence model

Pathway: polypeptide chain elongation (protein biosynthesis) in Bacillus anthracis (strain A0248).
